# (R)-(+)-alpha-Terpineol
KEGG compound C09902
Also called: (+)-alpha-Terpineol

[Properties]
  Formula: C10H18O
  Exact mass: 154.1358
  Mol weight: 154.25

[Reactions]
  Geranyl diphosphate + H2O <=> (R)-(+)-alpha-Terpineol + Diphosphate (R09968, EC 4.2.3.112)

[Classification]
  Lipids > PR  Prenol lipids > PR01 Isoprenoids > PR0102 C10 isoprenoids (monoterpenes) > PR010209 Menthane monoterpenoids
  Phytochemical compounds > Terpenoids > Monoterpenoids (C10) > Cyclic monoterpenes

[Cross-references]
  CAS: 7785-53-7
  PubChem: 12088
  ChEBI: 300
  LIPIDMAPS: LMPR0102090028
  KNApSAcK: C00010931
  NIKKAJI: J3.984E J86.005K
